il 3 signaling pathway

Organism: Homo sapiens
Source: BioCarta (as imported by the Pathway Interaction Database) il3pathway

Steps (the source gives no order; links and order are inferred where one step's product is used by another):

Step 1. Complex assembly
Equation: IL-3R-alpha/IL-3R-beta + IL-3 (IL3) [extracellular region] -> IL-3R-alpha/Colony stimulating factor 2 receptor beta/IL-3
Where:
  IL-3R-alpha/IL-3R-beta = complex of Colony stimulating factor 2 receptor beta (CSF2RB), IL-3R-alpha (IL3RA)
  IL-3R-alpha/Colony stimulating factor 2 receptor beta/IL-3 = complex of IL-3 (IL3), Colony stimulating factor 2 receptor beta (CSF2RB), IL-3R-alpha (IL3RA)
Next: step 2

Step 2. Complex assembly
Equation: IL-3R-alpha/Colony stimulating factor 2 receptor beta/IL-3 + JAK2 -> IL-3/IL-3R-alpha/IL-3R-beta/JAK2
Inhibitors (-): SHP-1 (PTPN6)
Where:
  IL-3/IL-3R-alpha/IL-3R-beta/JAK2 = complex of IL-3 (IL3), JAK2, Colony stimulating factor 2 receptor beta (CSF2RB), IL-3R-alpha (IL3RA)
Next: step 7, step 3

Step 3.
Equation: STAT5 -> STAT5 {active}
Enzyme or catalyst: IL-3/IL-3R-alpha/IL-3R-beta/JAK2
Where:
  STAT5 = any of Stat5a, Stat5b
  STAT5 {active} = any of Stat5a, Stat5b
Next: step 4

Step 4. Complex assembly
Equation: 2 STAT5 {active} -> STAT5/STAT5 {active, form 1} [cytoplasm]
Where:
  STAT5/STAT5 {active, form 1} = complex of 2 STAT5 {active}
Next: step 5

Step 5. Transport
Equation: STAT5/STAT5 {active, form 1} [cytoplasm] -> STAT5/STAT5 {active, form 1} [nucleus]
Next: step 6

Step 6.
Equation: c-FOS -> c-FOS {active}
Location: nucleus
Enzyme or catalyst: STAT5/STAT5 {active, form 1}

Step 7.
Equation: SHC/GRB2/SOS-1 -> SHC/GRB2/SOS-1 {active}
Enzyme or catalyst: IL-3/IL-3R-alpha/IL-3R-beta/JAK2
Where:
  SHC/GRB2/SOS-1 = complex of GRB2, SHC (SHC1), Sos1
  SHC/GRB2/SOS-1 {active} = complex of GRB2, SHC (SHC1), Sos1
Next: step 8

Step 8.
Equation: RAS (HRAS) + guanosine 5`-triphosphate -> RAS (HRAS) {active} + nucleoside diphosphate
Enzyme or catalyst: SHC/GRB2/SOS-1 {active}

Genes (12): CSF2RB, FOS, GRB2, HRAS, IL3, IL3RA, JAK2, PTPN6, SHC1, SOS1, STAT5A, STAT5B